MNXR188541: Nucleoside triphosphate pyrophosphorylase (xtp)

Reaction: XTP (MNXM1102152) + H2O (WATER) = XMP (MNXM1104385) + diphosphate (MNXM11) + H(+) (MNXM1)
Mass and charge balanced.
Compounds:
- XTP (MNXM1102152; chebi:61314), C10H11N4O15P3, charge -4, SMILES O=C1NC(=O)C2=C(N1)N([C@@H]1O[C@H](COP(=O)([O-])OP(=O)([O-])OP(=O)([O-])[O-])[C@@H](O)[C@H]1O)C=N2
- H2O (WATER; mnx:WATER), H2O, charge 0, SMILES [H]O[H]
- XMP (MNXM1104385; chebi:57464), C10H11N4O9P, charge -2, SMILES O=C1NC(=O)C2=C(N1)N([C@@H]1O[C@H](COP(=O)([O-])[O-])[C@@H](O)[C@H]1O)C=N2
- diphosphate (MNXM11; chebi:33019), HO7P2, charge -3, SMILES [H]OP(=O)([O-])OP(=O)([O-])[O-]
- H(+) (MNXM1; mnx:PROTON), H, charge 1, SMILES [H+]
EC numbers: 3.6.1.-; 3.6.1.19 (Transferred entry: 3.6.1.9); 3.6.1.66 (XTP/dITP diphosphatase); 3.6.1.9 (nucleotide diphosphatase)

The same reaction in each source database:
- BiGG NTPP11 (Nucleoside triphosphate pyrophosphorylase (xtp)): H+ + Diphosphate + Xanthosine 5'-phosphate = H2O H2O + XTP
- BiGG NTPP11_1 (Nucleoside triphosphate pyrophosphorylase (xtp)): Diphosphate + Xanthosine 5'-phosphate = H2O H2O + XTP
- KEGG R02720 (XTP pyrophosphohydrolase; XTP diphosphohydrolase (diphosphate-forming)): XTP + H2O <=> Xanthosine 5'-phosphate + Diphosphate
- MetaCyc RXN0-1603: XTP + H2O => H+ + XMP + diphosphate
- Rhea 28610: XTP + H2O = XMP + diphosphate + H(+)
- SABIO-RK 357: H2O + XTP = Diphosphate + XMP
- ModelSEED rxn01962 (XTP pyrophosphohydrolase; Nucleoside triphosphate pyrophosphorylase (xtp); R02720; XTP diphosphohydrolase (diphosphate-forming)): H2O + XTP = PPi + 2 H+ + XMP
- VMH NTPP11: Water + XTP => h + Diphosphate + Xanthosine 5-phosphate
